MNXR143819: alpha-D-glucopyranosyl-diphosphoundecaprenol glucosyltransferase

Reaction: UDP + beta-D-Glc-(1->4)-alpha-D-Glc-PP-Und + H(+) = alpha-D-Glc-PP-Und + UDP-alpha-D-glucose
Mass and charge balanced.
Compounds:
- UDP (MNXM1102128; chebi:58223), C9H11N2O12P2, charge -3, SMILES O=C1C=CN([C@@H]2O[C@H](COP(=O)([O-])OP(=O)([O-])[O-])[C@@H](O)[C@H]2O)C(=O)N1
- beta-D-Glc-(1->4)-alpha-D-Glc-PP-Und (MNXM13291; metacycM:CPD-12768), C67H110O17P2, charge -2, SMILES C/C=C(/C)CC/C=C(/C)CC/C=C(/C)CC/C=C(/C)CC/C=C(/C)CC/C=C(/C)CC/C=C(/C)CC/C=C(/C)CC/C=C(\C)CC/C=C(\C)CC/C=C(\C)COP(=O)([O-])OP(=O)([O-])O[C@H]1O[C@H](CO)[C@@H](O[C@@H]2O[C@H](CO)[C@@H](O)[C@H](O)[C@H]2O)[C@H](O)[C@H]1O
- H(+) (MNXM1; mnx:PROTON), H, charge 1, SMILES [H+]
- alpha-D-Glc-PP-Und (MNXM13279; metacycM:CPD-12773), C61H100O12P2, charge -2, SMILES C/C=C(/C)CC/C=C(/C)CC/C=C(/C)CC/C=C(/C)CC/C=C(/C)CC/C=C(/C)CC/C=C(/C)CC/C=C(/C)CC/C=C(\C)CC/C=C(\C)CC/C=C(\C)COP(=O)([O-])OP(=O)([O-])O[C@H]1O[C@H](CO)[C@@H](O)[C@H](O)[C@H]1O
- UDP-alpha-D-glucose (MNXM1364019; chebi:58885), C15H22N2O17P2, charge -2, SMILES O=C1C=CN([C@@H]2O[C@H](COP(=O)([O-])OP(=O)([O-])O[C@H]3O[C@H](CO)[C@@H](O)[C@H](O)[C@H]3O)[C@@H](O)[C@H]2O)C(=O)N1
EC numbers: 2.4.1; 2.4.1.-

The same reaction in each source database:
- MetaCyc RXN-11792: UDP-alpha-D-glucose + alpha-D-Glc-PP-Und => beta-D-Glc-(1->4)-alpha-D-Glc-PP-Und + UDP + H+
- ModelSEED rxn22140 (alpha-D-glucopyranosyl-diphosphoundecaprenol glucosyltransferase; RXN-11792.c): alpha-D-glucopyranosyl-diphosphoundecaprenol + UDP-GLUCOSE = UDP + D-Glc-beta-(1,4)-Glc-alpha-1-diphosphoundecaprenol
- ModelSEED rxn37094 (alpha-D-glucopyranosyl-diphosphoundecaprenol glucosyltransferase; RXN-11792.c.metaexp.CPD-12575): UDP-glucose + alpha-D-glucopyranosyl-diphosphoundecaprenol = UDP + D-Glc-beta-(1,4)-Glc-alpha-1-diphosphoundecaprenol
